Organism: Homo sapiens

Regulation collected from pathway and interaction resources:
ESR1 (Estrogen receptor) activates [this gene product] [SPIKE, Wang; PMID 11103799]
ESR1 (Estrogen receptor) induces transcription of [this gene product] [DoRothEA-A, ENCODE-proximal, ExTRI, HTRIdb, IntAct, NTNU.Curated, PAZAR, ReMap, SIGNOR, TFe, TRRUST, DoRothEA confidence A; PMID 17666587, 18414489, 20068169, 21907792, 21984905, 22359603, 23056300, 23403292, 25303530]
FOXA1 (Hepatocyte nuclear factor 3-alpha) induces transcription of [this gene product] [ENCODE-proximal, ExTRI, IntAct, NTNU.Curated, PAZAR, DoRothEA confidence A; PMID 20068169, 25303530]
TFAP2C (Transcription factor AP-2 gamma) induces transcription of [this gene product] [ExTRI, IntAct, NTNU.Curated, PAZAR, DoRothEA confidence A; PMID 20629094, 25303530]
AIP (AH receptor-interacting protein) represses transcription of [this gene product] [SIGNOR, TRRUST; PMID 21984905]
AR (Androgen receptor) induces transcription of [this gene product] [ExTRI, TRRUST, DoRothEA confidence D; PMID 16496412]
EP300 (Histone acetyltransferase p300) induces transcription of [this gene product] [IntAct; PMID 25303530]
FOS (Protein c-Fos) induces transcription of [this gene product] [IntAct, PAZAR, DoRothEA confidence A; PMID 25303530]
GATA3 (Trans-acting T-cell-specific transcription factor GATA-3) induces transcription of [this gene product] [HOCOMOCO, IntAct, PAZAR, ReMap, DoRothEA confidence A; PMID 25303530]
JUN (Transcription factor Jun) induces transcription of [this gene product] [HOCOMOCO, IntAct, DoRothEA confidence C; PMID 25303530]
MED1 (Mediator of RNA polymerase II transcription subunit 1) induces transcription of [this gene product] [IntAct; PMID 25303530]
NCOA6 (Nuclear receptor coactivator 6) induces transcription of [this gene product] [SIGNOR; PMID 31744881]
NR5A2 (Nuclear receptor subfamily 5 group A member 2) induces transcription of [this gene product] [ExTRI, NTNU.Curated, ReMap, DoRothEA confidence D; PMID 22359603]
RARG (Retinoic acid receptor gamma) induces transcription of [this gene product] [IntAct, JASPAR, DoRothEA confidence C; PMID 25303530]
STAT1 (Signal transducer and activator of transcription 1-alpha/beta) induces transcription of [this gene product] [IntAct, PAZAR, DoRothEA confidence A; PMID 25303530]
STAT3 (Signal transducer and activator of transcription 3) induces transcription of [this gene product] [ExTRI, NTNU.Curated, TRRUST, DoRothEA confidence D; PMID 23056300]
Binding partners, no direction known: PDZK1 [Cui2007, Wang]

Intercellular roles and location: intracellular, transmembrane

Target: GREB1
Identifier: Q4ZG55
Protein name: Protein GREB1